ATP-dependent RNA helicase DDX28
KEGG ortholog K20096
Symbol: DDX28
EC: 5.6.2.7

Functional classification
KEGG Orthology (KO) > Brite Hierarchies > Protein families: genetic information processing > Ribosome biogenesis
Enzymes > 5. Isomerases > 5.6  Isomerases altering macromolecular conformation > 5.6.2  Enzymes altering nucleic acid conformation > 5.6.2.7  DEAD-box RNA helicase
Ribosome biogenesis > Eukaryotic type > Other ribosome biogenesis factors > Helicases

Genes in model organisms
Homo sapiens (human): DDX28
Mus musculus (house mouse): Ddx28
Drosophila melanogaster (fruit fly): Dbp21E2
Rattus norvegicus (rat): Ddx28
Danio rerio (zebrafish): ddx28

Cross-references
GO: 0003724

References
Tu YT and Barrientos A. The Human Mitochondrial DEAD-Box Protein DDX28 Resides in RNA Granules and Functions in Mitoribosome Assembly. Cell Rep S2211-1247(15)00058-3 (2015) PMID:25683708
